Regulon: LexA regulon
Species: Paenibacillus sp. JDR-2
Database: RegPrecise 3
Biological process: SOS response
Effector: DNA damage
Regulator family: LexA
Regulator locus tag: Pjdr2_2621
Regulog: LexA - Bacillales
Regulator type: Transcription factor
Regulation mode: repressor
Size: 12 genes in 9 operons
Method: comparative genomics reconstruction; positions are relative to the first gene's start codon

Regulated operons:
Operon yqjW
  Sites: GCGAACATACATTCGG at -66 (score 4.2); ACGAACATACTTTCGC at -37 (score 4.7)
  yqjW (Pjdr2_3737): DNA polymerase IV (EC 2.7.7.7)
Operon Pjdr2_2622-ynzC
  Sites: TAGAACCGGAGTTCGT at -129 (score 4.2); ACAAACATAAGTTCTT at -113 (score 5.1); AAAAACAAAAGTTCGC at -97 (score 4.8); GCAAACATTTGTTCGT at -67 (score 5); CAGAACAAACGTTCGG at -28 (score 4.7)
  Pjdr2_2622: Peptidoglycan-binding protein
  ynzC (Pjdr2_2623): Hypothetical protein
Operon vsr
  Site: AAGAACATATGTTCTC at -35 (score 5.2)
  vsr (Pjdr2_4666): DNA mismatch endonuclease
Operon uvrC
  Site: CGAAACATGCGTTCGA at -329 (score 4.3)
  uvrC (Pjdr2_4818): Excinuclease ABC subunit C
Operon recA
  Sites: GCGAACAATAATTTGT at -297 (score 3.9); ACGAATGTATGTTCGA at -84 (score 4.9)
  recA (Pjdr2_3379): Recombination protein A
Operon parE-parC
  Site: GCGAATTTATGTTATT at -172 (score 4)
  parE (Pjdr2_2492): Topoisomerase IV subunit B (EC 5.99.1.-)
  parC (Pjdr2_2493): Topoisomerase IV subunit A (EC 5.99.1.-)
Operon lexA
  Sites: CCGAACGTTTGTTCTG at -157 (score 4.4); ACGAACAAATGTTTGC at -118 (score 5.1); AAGAACTTATGTTTGT at -72 (score 5.1)
  lexA (Pjdr2_2621): SOS-response transcriptional repressor
Operon yhjD
  Site: TCGAACGTTTGTTCGC at -42 (score 4.8)
  yhjD (Pjdr2_1533): Hypothetical protein
Operon addB-addA
  Site: CAGAACATACGTTTGT at -90 (score 5.1)
  addB (Pjdr2_2219): ATP-dependent deoxyribonuclease (subunit B)
  addA (Pjdr2_2220): ATP-dependent deoxyribonuclease (subunit A)
